MNXR123132: muramoyltetrapeptide carboxypeptidase

Reaction: D-alanine (MNXM1105731) + UDP-N-acetyl-alpha-D-muramoyl-L-alanyl-gamma-D-glutamyl-meso-2,6-diaminopimelate (MNXM1446) = UDP-N-acetyl-alpha-D-muramoyl-L-alanyl-gamma-D-glutamyl-meso-2,6-diaminoheptanedioyl-D-alanine (MNXM1372511) + H2O (WATER)
Mass and charge balanced.
EC numbers: 3.4.17.13 (muramoyltetrapeptide carboxypeptidase)

The same reaction in each source database:
- MetaCyc RXN0-2061: UDP-MurNAc-L-Ala-gamma-D-Glu-meso-DAP-D-Ala + H2O => D-alanine + UDP-MurNAc-L-Ala-gamma-D-Glu-meso-DAP
- Rhea 83267: UDP-N-acetyl-alpha-D-muramoyl-L-alanyl-gamma-D-glutamyl-meso-2,6-diaminoheptanedioyl-D-alanine + H2O = UDP-N-acetyl-alpha-D-muramoyl-L-alanyl-gamma-D-glutamyl-meso-2,6-diaminopimelate + D-alanine
- ModelSEED rxn41317: H2O + UDP-N-acetylmuramoyl-L-Ala-D-gamma-Glu-6-carboxy-L-Lys-D-Ala = D-Alanine + UDP-N-acetylmuramoyl-L-alanyl-D-gamma-glutamyl-meso-2-6-diaminopimelate
